A human signalling or metabolic network element (an asterisk marks a variant)

Definition
IFN -> IFNR -> JAKs -> STAT+IRF9 => (RIPK1+RIPK3)

Steps
(1) IFN (IFNA1, IFNA2, IFNA4, IFNA5, IFNA6, IFNA7, IFNA8, IFNA10, IFNA13, IFNA14, IFNA16, IFNA17, IFNA21, IFNG) activates IFNR (IFNAR1, IFNAR2, IFNGR1, IFNGR2).
(2) IFNR activates JAKs (JAK1, JAK2, JAK3, TYK2).
(3) JAKs activates STAT+IRF9 ((STAT1, STAT2, STAT3, STAT4, STAT5A, STAT6)+IRF9).
(4) STAT+IRF9 induces expression of (RIPK1+RIPK3).

Genes
  IFNA1; interferon alpha 1 (GeneID 3439)
  IFNA2; interferon alpha 2 (GeneID 3440)
  IFNA4; interferon alpha 4 (GeneID 3441)
  IFNA5; interferon alpha 5 (GeneID 3442)
  IFNA6; interferon alpha 6 (GeneID 3443)
  IFNA7; interferon alpha 7 (GeneID 3444)
  IFNA8; interferon alpha 8 (GeneID 3445)
  IFNA10; interferon alpha 10 (GeneID 3446)
  IFNA13; interferon alpha 13 (GeneID 3447)
  IFNA14; interferon alpha 14 (GeneID 3448)
  IFNA16; interferon alpha 16 (GeneID 3449)
  IFNA17; interferon alpha 17 (GeneID 3451)
  IFNA21; interferon alpha 21 (GeneID 3452)
  IFNG; interferon gamma (GeneID 3458)
  IFNAR1; interferon alpha and beta receptor subunit 1 (GeneID 3454)
  IFNAR2; interferon alpha and beta receptor subunit 2 (GeneID 3455)
  IFNGR1; interferon gamma receptor 1 (GeneID 3459)
  IFNGR2; interferon gamma receptor 2 (GeneID 3460)
  JAK1; Janus kinase 1 (GeneID 3716)
  JAK2; Janus kinase 2 (GeneID 3717)
  JAK3; Janus kinase 3 (GeneID 3718)
  TYK2; tyrosine kinase 2 (GeneID 7297)
  STAT1; signal transducer and activator of transcription 1 (GeneID 6772)
  STAT2; signal transducer and activator of transcription 2 (GeneID 6773)
  STAT3; signal transducer and activator of transcription 3 (GeneID 6774)
  STAT4; signal transducer and activator of transcription 4 (GeneID 6775)
  STAT5A; signal transducer and activator of transcription 5A (GeneID 6776)
  STAT6; signal transducer and activator of transcription 6 (GeneID 6778)
  IRF9; interferon regulatory factor 9 (GeneID 10379)
  RIPK1; receptor interacting serine/threonine kinase 1 (GeneID 8737)
  RIPK3; receptor interacting serine/threonine kinase 3 (GeneID 11035)

Name of this network: IFN-RIPK1/3 signaling pathway
KEGG network element N01662, Homo sapiens
Type: Reference

Network maps
  Necroptosis (nt06527)

Pathways
  Necroptosis (hsa04217)

References
  Pasparakis M and Vandenabeele P. Necroptosis and its role in inflammation. Nature 517:311-20 (2015) doi:10.1038/nature14191
  McComb S et al. Type-I interferon signaling through ISGF3 complex is required for sustained Rip3 activation and necroptosis in macrophages. Proc Natl Acad Sci U S A 111:E3206-13 (2014) doi:10.1073/pnas.1407068111
